Pyridoxamine
Mus musculus, Comparative Toxicogenomics Database, MeSH D011733

Pyridoxamine results in decreased activity of protein:
- Ptgs2 (PMID 20041722)

Effects on cell and tissue processes:
- [[Benzo(a)pyrene co-treated with 4-(N-methyl-N-nitrosamino)-1-(3-pyridyl)-1-butanone] affects metabolic process] which affects the abundance of Pyridoxamine, in Feces (PMID 33939976)
- [Dextran Sulfate affects vitamin B6 metabolic process] which results in decreased abundance of Pyridoxamine, in Testis (PMID 35093514)
